Target: RCC2
Organism: Homo sapiens
Identifier: Q9P258
Protein name: Protein RCC2

Regulation collected from pathway and interaction resources:
- ATM (Serine-protein kinase ATM) acts on RCC2 [SPIKE; PMID 17525332]
- E2F1 (Transcription factor E2F1) regulates transcription of RCC2 [ARACNe-GTEx, PAZAR, ReMap, DoRothEA confidence B; PMID 21310950]
- ESR1 (Estrogen receptor) regulates transcription of RCC2 [HTRIdb; PMID 18414489]
- FOXP3 (Forkhead box protein P3) regulates transcription of RCC2 [HTRIdb; PMID 20554955]
- SMARCA4 (SWI/SNF-related matrix-associated actin-dependent regulator of chromatin subfamily A member 4) regulates transcription of RCC2 [PAZAR; PMID 19505939]
- TP53 (Cellular tumor antigen p53) regulates transcription of RCC2 [ARACNe-GTEx, PAZAR, ReMap, DoRothEA confidence B; PMID 21394211]
- hsa-miR-29c targets the mRNA of RCC2 [miRTarBase; PMID 23442884]
- hsa-miR-410-3p targets the mRNA of RCC2 [miRTarBase; PMID 38261955]

Intercellular roles and location: intracellular, plasma membrane